Sucrose-phosphatase (LOC543710, UniProt Q84ZX6)

Organism: not recorded
EC: 3.1.3.24

Reactions catalysed:
sucrose-6-phosphate + Water => Phosphate + Sucrose